A lipid-related gene of Danio rerio (LIPID MAPS Proteome Database).

Similarity: Belongs to the annexin family.
Similarity: Contains 4 annexin repeats.
Similarity: Contains annexin repeats.
GO function: calcium-dependent phospholipid binding (IEA); calcium ion binding (IEA)
Domains: Annexin; Annexin repeat, conserved site; AnnexinIV; Annexin_repeat

The entry described above is anxa4, annexin A4 (Danio rerio).